Pathway: L-rhamnose degradation
Organism: Listeria monocytogenes serotype 4b (strain F2365)

Class: Carbohydrate degradation

Sub-pathway: glycerone phosphate from L-rhamnose
Step 1 of 3: L-rhamnose isomerase, gene rhaA (LMOf2365_2838), UniProt Q71VR4, EC 5.3.1.14
  L-rhamnopyranose = L-rhamnulose [RHEA:23160]
  Cofactors: Mn(2+)
  Location: Cytoplasm
  Evidence for the pathway: by sequence model
Step 2 of 3: Rhamnulokinase, gene rhaB (LMOf2365_2839), UniProt Q71VR3, EC 2.7.1.5
  L-rhamnulose + ATP = L-rhamnulose 1-phosphate + ADP + H(+) [RHEA:20117]
  Cofactors: Mg(2+)
  Evidence for the pathway: by sequence model
Step 3 of 3: Rhamnulose-1-phosphate aldolase, gene rhaD (LMOf2365_2837), UniProt Q71VR5, EC 4.1.2.19
  L-rhamnulose 1-phosphate = (S)-lactaldehyde + dihydroxyacetone phosphate [RHEA:19689]
  Cofactors: Zn(2+)
  Location: Cytoplasm
  Evidence for the pathway: by sequence model
